daurichromenate biosynthesis (MetaCyc pathway; reactions matched in BKMS-react)

-  (EC 2.3.1.M46): acetyl-CoA + malonyl-CoA + H2O + H+ = orsellinate + coenzyme A + CO2 + H2O
   note: natural substrates
   ids: MetaCyc RXN-18836
-  (EC 1.17.3.M1): grifolate + dioxygen = hydrogen peroxide + daurichromenate
   note: |FRAME: CPD-22502 Grifolate| is oxidized and cyclized to |FRAME: CPD-22501| |CITS: [28679557]|.; natural substrates
   ids: MetaCyc RXN-20875
-  (EC 2.5.1): orsellinate + (2E,6E)-farnesyl diphosphate = grifolate + diphosphate
   note: natural substrates
   ids: MetaCyc RXN-20901
Gene names in square brackets are Swiss-Prot proteins with that EC number.